References for The Infectious Bronchitis Virus Envelope Small Membrane Protein E (IBV-E) Family (TC 1.A.99)
============================================================

Li, S., L. Yuan, G. Dai, R.A. Chen, D.X. Liu, and T.S. Fung. (2019). Regulation of the ER Stress Response by the Ion Channel Activity of the Infectious Bronchitis Coronavirus Envelope Protein Modulates Virion Release, Apoptosis, Viral Fitness, and Pathogenesis. Front Microbiol 10: 3022.
Lim, K.P., H.Y. Xu, and D.X. Liu. (2001). Physical interaction between the membrane (M) and envelope (E) proteins of the coronavirus avian infectious bronchitis virus (IBV). Adv Exp Med Biol 494: 595-602.
Pendleton, A.R. and C.E. Machamer. (2008). Generating antibodies to the gene 3 proteins of infectious bronchitis virus. Methods Mol Biol 454: 163-189.